Pathways involved in thymidine synthesis in Escherichia coli, Drosophila melanogaster and humans
Detection of uracil within DNA using a sensitive labeling method for in vitro and cellular applications. Gergely Róna, et al. Nucleic Acids Res. 2016 Feb 18;44(3):e28-e28. PMC4756853, F4

Pathways involved in thymidine synthesis in Escherichia coli, Drosophila melanogaster and humans. Key steps in dNTP synthesis focusing on the de novo thymidylate biosynthesis are shown (directly involved enzymes underlined). Dashed arrow shows pathways only present in E. coli. Inhibitors of the pathway are shown in red. 5FdUMP (5-fluorodeoxyuridylate), the metabolite of 5FU and 5FdUR, along with raltitrexed (RTX) inhibits thymidylate synthase (TYMS) while methotrexate (MTX) inhibits dihydrofolate reductase (DHFR). The enzyme responsible for dCTP-dCMP conversion in mammals is DCTPP1 (dCTP pyrophosphatase 1) (), however, using a BLAST search, no clearcut homologue could be identified in D. melanogaster, hence we did not include it in this Figure. In E. coli, the nucleoside triphosphate pyrophosphohydrolase MAZG is responsible for this activity (). Abbreviations are as follows: DCD: dCTP deaminase, DCTD: dCMP deaminase, DUT: dUTPase, DHF: dihydrofolate, DHFR: dihydrofolate reductase, MTHF: 5,10-methylene tetrahydrofolate, NDPK: nucleoside-diphosphate kinase, NK: nucleoside kinase, MAZG: nucleoside triphosphate pyrophosphohydrolase, NMPK: nucleoside monophosphate kinase, SHMT: serine hydroxymethyltransferase, THF: tetrahydrofolate, TYMK: dTMP kinase, TYMS: thymidylate synthase.

Text mining of the figure suggests these Homo sapiens genes: DCD, DUT, DCTD, HLA-DRB1, DHFR
